MIR17HG: innate immunity interactions
Curated in InnateDB. Organism: Homo sapiens.

- MIR17HG interacts with EGR1 (physical association; MIR17HG dna). chromatin immunoprecipitation assay, lymphocyte, chronic myeloid leukemia cell line, PMID 20811575
- SREBF2 interacts with MIR17HG (physical association; MIR17HG dna). chromatin immunoprecipitation assay, endothelial cell, umbilical vein endothelial cell line, PMID 25550450